RHEA:42840: neocarzinostatin naphthoate synthase

Enzyme classification: EC 2.3.1.237, neocarzinostatin naphthoate synthase
Equation: 5 malonyl-CoA + acetyl-CoA + 2 NADPH + 6 H(+) = 2-hydroxy-5-methyl-1-naphthoate + 5 CO2 + 2 NADP(+) + 6 CoA + 3 H2O
Left side:
- 5 x malonyl-CoA [malonyl-CoA(5−)]: CHEBI:57384; formula C24H33N7O19P3S, charge -5; SMILES CC(C)(COP(=O)([O-])OP(=O)([O-])OC[C@H]1O[C@@H](n2cnc3c(N)ncnc32)[C@H](O)[C@@H]1OP(=O)([O-])[O-])[C@@H](O)C(=O)NCCC(=O)NCCSC(=O)CC(=O)[O-]
- acetyl-CoA [acetyl-CoA(4−)]: CHEBI:57288; formula C23H34N7O17P3S, charge -4; SMILES CC(=O)SCCNC(=O)CCNC(=O)[C@H](O)C(C)(C)COP(=O)([O-])OP(=O)([O-])OC[C@H]1O[C@@H](n2cnc3c(N)ncnc32)[C@H](O)[C@@H]1OP(=O)([O-])[O-]
- 2 x NADPH [NADPH(4−)]: CHEBI:57783; formula C21H26N7O17P3, charge -4; SMILES NC(=O)C1=CN([C@@H]2O[C@H](COP(=O)([O-])OP(=O)([O-])OC[C@H]3O[C@@H](n4cnc5c(N)ncnc54)[C@H](OP(=O)([O-])[O-])[C@@H]3O)[C@@H](O)[C@H]2O)C=CC1
- 6 x H(+) [hydron]: CHEBI:15378; formula H, charge 1; SMILES [H+]
Right side:
- 2-hydroxy-5-methyl-1-naphthoate: CHEBI:82757; formula C12H9O3, charge -1; SMILES Cc1cccc2c(C(=O)[O-])c(O)ccc12
- 5 x CO2 [carbon dioxide]: CHEBI:16526; formula CO2, charge 0; SMILES O=C=O
- 2 x NADP(+) [NADP(3−)]: CHEBI:58349; formula C21H25N7O17P3, charge -3; SMILES NC(=O)c1ccc[n+]([C@@H]2O[C@H](COP(=O)([O-])OP(=O)([O-])OC[C@H]3O[C@@H](n4cnc5c(N)ncnc54)[C@H](OP(=O)([O-])[O-])[C@@H]3O)[C@@H](O)[C@H]2O)c1
- 6 x CoA [coenzyme A(4−)]: CHEBI:57287; formula C21H32N7O16P3S, charge -4; SMILES CC(C)(COP(=O)([O-])OP(=O)([O-])OC[C@H]1O[C@@H](n2cnc3c(N)ncnc32)[C@H](O)[C@@H]1OP(=O)([O-])[O-])[C@@H](O)C(=O)NCCC(=O)NCCS
- 3 x H2O [water]: CHEBI:15377; formula H2O, charge 0; SMILES O
Reaction SMILES (left to right): CC(C)(COP(=O)([O-])OP(=O)([O-])OC[C@H]1O[C@@H](N2C=NC3=C2N=CN=C3N)[C@H](O)[C@@H]1OP(=O)([O-])[O-])[C@@H](O)C(=O)NCCC(=O)NCCSC(=O)CC(=O)[O-].CC(C)(COP(=O)([O-])OP(=O)([O-])OC[C@H]1O[C@@H](N2C=NC3=C2N=CN=C3N)[C@H](O)[C@@H]1OP(=O)([O-])[O-])[C@@H](O)C(=O)NCCC(=O)NCCSC(=O)CC(=O)[O-].CC(C)(COP(=O)([O-])OP(=O)([O-])OC[C@H]1O[C@@H](N2C=NC3=C2N=CN=C3N)[C@H](O)[C@@H]1OP(=O)([O-])[O-])[C@@H](O)C(=O)NCCC(=O)NCCSC(=O)CC(=O)[O-].CC(C)(COP(=O)([O-])OP(=O)([O-])OC[C@H]1O[C@@H](N2C=NC3=C2N=CN=C3N)[C@H](O)[C@@H]1OP(=O)([O-])[O-])[C@@H](O)C(=O)NCCC(=O)NCCSC(=O)CC(=O)[O-].CC(C)(COP(=O)([O-])OP(=O)([O-])OC[C@H]1O[C@@H](N2C=NC3=C2N=CN=C3N)[C@H](O)[C@@H]1OP(=O)([O-])[O-])[C@@H](O)C(=O)NCCC(=O)NCCSC(=O)CC(=O)[O-].CC(=O)SCCNC(=O)CCNC(=O)[C@H](O)C(C)(C)COP(=O)([O-])OP(=O)([O-])OC[C@H]1O[C@@H](N2C=NC3=C2N=CN=C3N)[C@H](O)[C@@H]1OP(=O)([O-])[O-].NC(=O)C1=CN([C@@H]2O[C@H](COP(=O)([O-])OP(=O)([O-])OC[C@H]3O[C@@H](N4C=NC5=C4N=CN=C5N)[C@H](OP(=O)([O-])[O-])[C@@H]3O)[C@@H](O)[C@H]2O)C=CC1.NC(=O)C1=CN([C@@H]2O[C@H](COP(=O)([O-])OP(=O)([O-])OC[C@H]3O[C@@H](N4C=NC5=C4N=CN=C5N)[C@H](OP(=O)([O-])[O-])[C@@H]3O)[C@@H](O)[C@H]2O)C=CC1.[H+].[H+].[H+].[H+].[H+].[H+]>>CC1=C2C=CC(O)=C(C(=O)[O-])C2=CC=C1.O=C=O.O=C=O.O=C=O.O=C=O.O=C=O.NC(=O)C1=CC=C[N+]([C@@H]2O[C@H](COP(=O)([O-])OP(=O)([O-])OC[C@H]3O[C@@H](N4C=NC5=C4N=CN=C5N)[C@H](OP(=O)([O-])[O-])[C@@H]3O)[C@@H](O)[C@H]2O)=C1.NC(=O)C1=CC=C[N+]([C@@H]2O[C@H](COP(=O)([O-])OP(=O)([O-])OC[C@H]3O[C@@H](N4C=NC5=C4N=CN=C5N)[C@H](OP(=O)([O-])[O-])[C@@H]3O)[C@@H](O)[C@H]2O)=C1.CC(C)(COP(=O)([O-])OP(=O)([O-])OC[C@H]1O[C@@H](N2C=NC3=C2N=CN=C3N)[C@H](O)[C@@H]1OP(=O)([O-])[O-])[C@@H](O)C(=O)NCCC(=O)NCCS.CC(C)(COP(=O)([O-])OP(=O)([O-])OC[C@H]1O[C@@H](N2C=NC3=C2N=CN=C3N)[C@H](O)[C@@H]1OP(=O)([O-])[O-])[C@@H](O)C(=O)NCCC(=O)NCCS.CC(C)(COP(=O)([O-])OP(=O)([O-])OC[C@H]1O[C@@H](N2C=NC3=C2N=CN=C3N)[C@H](O)[C@@H]1OP(=O)([O-])[O-])[C@@H](O)C(=O)NCCC(=O)NCCS.CC(C)(COP(=O)([O-])OP(=O)([O-])OC[C@H]1O[C@@H](N2C=NC3=C2N=CN=C3N)[C@H](O)[C@@H]1OP(=O)([O-])[O-])[C@@H](O)C(=O)NCCC(=O)NCCS.CC(C)(COP(=O)([O-])OP(=O)([O-])OC[C@H]1O[C@@H](N2C=NC3=C2N=CN=C3N)[C@H](O)[C@@H]1OP(=O)([O-])[O-])[C@@H](O)C(=O)NCCC(=O)NCCS.CC(C)(COP(=O)([O-])OP(=O)([O-])OC[C@H]1O[C@@H](N2C=NC3=C2N=CN=C3N)[C@H](O)[C@@H]1OP(=O)([O-])[O-])[C@@H](O)C(=O)NCCC(=O)NCCS.[H]O[H].[H]O[H].[H]O[H]
Status: approved, chemically balanced.
Cross-references: MetaCyc RXN-15689; KEGG R11125

Enzymes curated in Swiss-Prot (1 proteins, 1 organisms):
- Streptomyces carzinostaticus: ncsB, Neocarzinostatin naphthoate synthase (Q84HC6; experimental; PMID:15147895)

Literature: PMID:15147895
